Text mining of the figure suggests these Homo sapiens genes: SMARCA4, TPX2, AURKA

Caption: SMARCA4 may be necessary for the expression of a key component of the centrosome-dependent pathway for mitotic spindle formation and repress the centrosome-independent pathway of spindle formation. When SMARCA4 is lost, lung cancer cells upregulate HURP and become sensitive to its depletion. As HURP is a unique component of the centrosome-independent pathway normally dispensible for somatic cells, we speculate that hypersensitivity to Aurora kinase inhibitors is linked to a switch in the mechanisms for mitotic spindle formation.
Paper: SMARCA4-inactivating mutations increase sensitivity to Aurora kinase A inhibitor VX-680 in non-small cell lung cancers. Vural Tagal, et al. Nat Commun. 2017;8:14098. PMC5253647, F6
Pathway figure: SMARCA4-inactivating mutations increase sensitivity to Aurora kinase A inhibitor VX-680 in non-small cell lung cancers
